Reaction: NADH (MNXM10) + H(+) (MNXM1) + 17beta-estradiol (MNXM733896) + O2 (MNXM735438) = 2-hydroxy-17beta-estradiol (MNXM733546) + NAD(+) (MNXM8) + H2O (WATER)
Mass and charge balanced.

The same reaction in each source database:
- KEGG: Estradiol-17beta + H+ + Oxygen + NADH <=> 2-Hydroxyestradiol + NAD+ + H2O
- ModelSEED: NADH + O2 + H+ + Estradiol = H2O + NAD + 2-OH-Estradiol

Names: R03088; unspecific monooxygenase
EC numbers: 1.14.14.1 (unspecific monooxygenase)
Source identifiers: KEGG R03088, ModelSEED rxn02214
MetaNetX MNXR107940
